Managing the retro-pathway in direct catalytic asymmetric aldol reactions of thioamides †Electronic supplementary information (ESI) available: Experimental procedures and characterization of new compounds. See DOI: 10.1039/c5sc02218e
Managing the retro-pathway in direct catalytic asymmetric aldol reactions of thioamides †Electronic supplementary information (ESI) available: Experimental procedures and characterization of new compounds. See DOI: 10.1039/c5sc02218e . Youmei Bao, et al. Chem Sci. 2015 Nov 1;6(11):6124-6132. PMC6054082, F1

. Proposed catalytic cycle. Black arrows represent the forward pathway of the desired aldol reaction. Blue arrows represent a bypass route in which Cu(i)-aldolate 7 functioned as a catalyst. Red arrows represent retro-aldol pathways.
